Opioid drug–drug interaction and circadian role
Disrupted circadian rhythms and opioid‐mediated adverse effects: Bidirectional relationship and putative mechanisms. Nasrin Mehranfard, et al. J Neuroendocrinol. 2025 Jul 06;37(9). PMC12404912, F9

Opioid drug–drug interaction and circadian role. Some medications, including L‐N(G)‐nitroarginine methyl ester (L‐NAME) (Figure 9A) and lithium (Figure 9B) can enhance the pain‐relieving properties of opioids when combined. This can lead to stronger analgesia and potentially lower the need for high opioid doses. L‐NAME acts by inhibiting nitric oxide synthase (NOS), leading to reduced cGMP signaling pathway, while lithium serves by reducing cAMP signaling pathway and increasing the activity of IP3 signaling pathway. The cGMP and cAMP pathways are regulated by the suprachiasmatic nucleus (SCN). The dotted arrow indicates indirect effects
